Chitin degradation in Salmonella choleraesuis (strain SC-B67)

Class: Glycan degradation

Member: Chitooligosaccharide deacetylase, gene chbG (SCH_1338), UniProt Q57PW7, EC 3.5.1.105
  N,N'-diacetylchitobiose + H2O = N-acetyl-beta-D-glucosaminyl-(1->4)-D-glucosamine + acetate [RHEA:27469]
  diacetylchitobiose-6'-phosphate + H2O = N'-monoacetylchitobiose-6'-phosphate + acetate [RHEA:35083]
  Cofactors: Mg(2+)
  Location: Cytoplasm
  Evidence for the pathway: by sequence model
